tetraspanin-33
KEGG ortholog K17346
Symbol: TSPAN33

## Functional classification
  KEGG Orthology (KO) > Brite Hierarchies > Protein families: signaling and cellular processes > Exosome
  Exosome > Exosomal proteins > Exosomal proteins of haemopoietic cells  (B-cell, T-cell, DC-cell, reticulocyte, and mast cell)

## Genes in model organisms
  Homo sapiens (human): TSPAN33
  Mus musculus (house mouse): Tspan33
  Drosophila melanogaster (fruit fly): Tsp3A, Tsp86D
  Rattus norvegicus (rat): Tspan33
  Danio rerio (zebrafish): tspan33a, zgc:113223, tspan33b

## References
  Heikens MJ et al. Penumbra encodes a novel tetraspanin that is highly expressed in erythroid progenitors and promotes effective erythropoiesis. Blood 109:3244-52 (2007) doi:10.1182/blood-2006-09-046672
